Caption: Proposed pathway for reutericyclin biosynthesis. The A domain of RtcN selects for d-leucine (), but RtcN has no epimerase domain. Most Gram-positive bacteria are capable of synthesizing d-Ala and d-Glu as building blocks for peptidoglycan (), but the synthesis of other d-amino acids is less common. An isoleucine 2-epimerase with leucine epimerase activity has been characterized in lactobacilli (); a corresponding epimerase is conserved in all four strains of L. reuteri used in this study (WP_011953381.1), and strains of L. reuteri have been reported to produce d-leucine (). It is therefore highly likely that the isoleucine 2-epimerase homologues are responsible for d-leucine synthesis in L. reuteri. d-Amino acids can be directly activated by bacterial NRPS (). Once activated, the leucine aminoacyl adenylate is likely loaded onto the phosphopantetheinyl arm of the RtcN thiolation (T) domain. Then the C domain of RtcN may acylate the amino group of the NRPS-bound leucine with ACP- or coenzyme A-activated 2-decenoic acid. The reutericyclin genomic island does not code for enzymes related to lipid metabolism; the C10 fatty acid in reutericyclin thus likely originates from the general metabolism. Cross talk between polyketide synthases and fatty acid synthases has been reported in Escherichia coli (). In bacteria, the 2-decenoic acid component can be synthesized by β-hydroxydecanoyl-ACP dehydratase (FabA) or a more common enzyme, hydroxyacyl-ACP dehydratase (FabZ). Two fabZ homologues are present in the genomes of reutericyclin producers (L. reuteri TMW1.656 genome locus tags HQ33_05470 and HQ33_05510). Sequence analysis of RtcK suggests the presence of KS, ACP, and TE domains. However, no acyltransferase (AT) domain is found. The amino acid sequence between the KS and ACP domains shows homology to the region N-terminal to AT domains found in other bacterial PKS. This is similar to what is found in the AT domain-less type I PKS, where the remnant of the AT domain sequence acts as a docking domain for a distinct AT enzyme (). We propose that the KS domain of RtcK catalyzes a decarboxylative Claisen condensation. Once the enzyme-bound malonate decarboxylates, the resulting enolate attacks the leucine thioester loaded on the T domain of RtcN. The TE domain of RtcK may then catalyze the cyclization and offloading of the reutericyclin precursor via the nucleophilic attack of the amide nitrogen on the thioester carbonyl. Finally, we propose that the resulting tetramic acid is acetylated by RtcABC, thus forming reutericyclin. RtcABC show sequence homology to PhlABC, proteins involved in the biosynthesis of 2,4-diacetylphloroglucinol (). Biosynthetic studies suggest that PhlABC are responsible for acetylating phloroglucinol, yielding 2-acetylphloroglucinol and 2,4-diacetylphloroglucinol (). This acetylation is highly analogous to the predicted role in reutericyclin biosynthesis.
Paper: Genetic Determinants of Reutericyclin Biosynthesis in Lactobacillus reuteri. Xiaoxi B. Lin, et al. Appl Environ Microbiol. 2015 Mar;81(6):2032-2041. PMC4345372, F6
Pathway figure: Proposed pathway for reutericyclin biosynthesis
